undecylprodigiosin (cpd31818) in ModelSEED biochemistry

formula C25H35N3O, charge 0, mass 393.571; SMILES CCCCCCCCCCCc1ccc(/C=C2\N=C(c3ccc[nH]3)C=C2OC)[nH]1; InChIKey HIYSWASSDOXZLC-MOHJPFBDSA-N

Synonyms: undecylprodiginine

MetaCyc CPD-17025

Formed in:
- ATP + 2-undecylpyrrole + 4-methoxy-2,2'-bipyrrole-5-carbaldehyde <=> ADP + Phosphate + H+ + undecylprodigiosin (rxn42311, EC 6.4.1.-)
Consumed in:
- O2 + Donor-H2 + undecylprodigiosin <=> 2 H2O + Acceptor + streptorubin B (rxn57554)